The Ligand-gated Ion-Channel Mimetic Nanopore Membrane with an On-Board Transmembrane Microbattery (LG-NP) Family. (TC 1.D.125)

Transporter Classification Database family. Class 1: Channels/Pores; subclass 1.D: Non-Ribosomally Synthesized Channels.

The Ligand-gated Ion-Channel Mimetic Nanopore Membrane with an On-board Transmembrane Microbattery (LG-NP) Family Synthetic nanopore membranes that mimic the function of biological ligand-gated ion channels require a situation in which the channel exists in a membrane with a transmembrane ion gradient to creat a membrane potential. A hydrophobic alumina nanopore membrane can be switched from an 'off' state to an 'on' state by exposure of the membrane to hydrophobic ionic surfactants. In these experiments, external electrodes and an external power supply have been used to drive the ion current when the membrane was in its 'on' state. In biological channels there are no electrodes, and the ion current is driven by an electrochemical potential difference across the cell membrane. Trofin et al. 2004 mimiced the function of a ligand-gated ion channel by applying a porous battery cathode film to one face of the hydrophobic alumina membrane and a porous battery anode film to the other face. Hence, by analogy to the naturally occurring channel, Trofin et al. 2004 have designed a membrane with a built in electrochemical potential difference across the membrane. They showed that in the absence of the ligand (the hydrophobic ionic surfactant), the membrane is in its 'off' state, and the electrochemical potential difference cannot be utilized to drive a transmembrane ion current. In contrast, when the ligand is detected, the membrane switches to its 'on' state and the transmembrane battery discharges, producing a corresponding transmembrane ion current.